Regulon: SCO4425 regulon
Organism: Streptomyces coelicolor A3(2)
Source: Abasy Atlas

Targets (66):
- ORF7 (SCO5093): weak evidence
- SCO6281: weak evidence
- SCO3323, RNA polymerase sigma factor: weak evidence
- SCO0383: weak evidence
- SCO0382: weak evidence
- SCO2519: weak evidence
- SCO2196: weak evidence
- SCO3328, hypothetical protein: weak evidence
- SCO1565, glycerophosphoryl diester phosphodiesterase: weak evidence
- SCO0736: weak evidence
- SCO2878, hypothetical protein: weak evidence
- SCO7697, secreted hydrolase: weak evidence
- SCO2097: weak evidence
- SCO2210, glutamine synthetase: weak evidence
- SCO5584, nitrogen regulatory protein P-II: weak evidence
- SCO2217: weak evidence
- SCO1629: weak evidence
- SCO7251: weak evidence
- SCO0930: weak evidence
- SCO2575: weak evidence
- redD (SCO5877), transcriptional regulator RedD: weak evidence
- SCO2195: weak evidence
- SCO6654: weak evidence
- SCO5091, cyclase: weak evidence
- SCO6651: weak evidence
- SCO6650: weak evidence
- SCO1196: weak evidence
- SCO2286, alkaline phosphatase: weak evidence
- SCO2211: weak evidence
- SCO0379, catalase: weak evidence
- SCO5089, actinorhodin polyketide synthase acyl carrier protein: weak evidence
- SCO4088: weak evidence
- SCO0324: weak evidence
- SCO5755: weak evidence
- SCO5112: weak evidence
- ramS (SCO6682), hypothetical protein: weak evidence
- SCO0685: weak evidence
- SCO5074, dehydratase: weak evidence
- SCO4425, sigma-like protein: weak evidence
- SCO5076, integral membrane protein: weak evidence
- SCO5077, hypothetical protein: weak evidence
- SCO5071, hydroxylacyl-CoA dehydrogenase: weak evidence
- SCO5072, hydroxylacyl-CoA dehydrogenase: weak evidence
- SCO5073, oxidoreductase: weak evidence
- actII-2 (SCO5083), actinorhodin transporter: weak evidence
- SCO3219: weak evidence
- SCO5078: weak evidence
- SCO5079: weak evidence
- actII-4 (SCO5085), actinorhodin cluster activator protein: weak evidence
- SCO6691: weak evidence
- SCO2348: weak evidence
- SCO1627: weak evidence
- SCO1906: weak evidence
- SCO5075, oxidoreductase: weak evidence
- actIII (SCO5086), ketoacyl reductase: weak evidence
- SCO1630: weak evidence
- SCO5080, hydrolase: weak evidence
- SCO7252: weak evidence
- SCO5742: weak evidence
- SCO5088, actinorhodin polyketide beta-ketoacyl synthase beta subunit: weak evidence
- SCO5147: weak evidence
- SCO5087, actinorhodin polyketide beta-ketoacyl synthase alpha subunit: weak evidence
- SCO5082, transcriptional regulatory protein: weak evidence
- SCO5081: weak evidence
- SCO7550: weak evidence
- SCO6762: weak evidence
